Reaction: H2O + Succinyl-Ala-Ala-Pro-Met-p-nitroanilide <-> 4-Nitroaniline + Succinyl-Ala-Ala-Pro-Met (SABIO-RK)
MetaNetX Reaction: MNXR132195

Bacillus subtilis: subtilisin (EC 3.4.21.62), aprE (P04189). Source: Restriction of substrate specificity of subtilisin E by introduction of a side chain into a conserved glycine residue (PMID 8898079).
  H2O + Succinyl-Ala-Ala-Pro-Met-p-nitroanilide => 4-Nitroaniline + Succinyl-Ala-Ala-Pro-Met; cofactor Ca2+; recombinant; pH 8.5, 37 °C; concentration(Ca2+) 0.001 M, Km(Succinyl-Ala-Ala-Pro-Met-p-nitroanilide) 0.00103 ± 2e-05 M, kcat 19.7 ± 0.48 s^-1, kcat/Km(Succinyl-Ala-Ala-Pro-Met-p-nitroanilide) 1.91e+04 ± 170 M^-1 s^-1
  H2O + Succinyl-Ala-Ala-Pro-Met-p-nitroanilide => 4-Nitroaniline + Succinyl-Ala-Ala-Pro-Met; cofactor Ca2+
  H2O + Succinyl-Ala-Ala-Pro-Met-p-nitroanilide => Succinyl-Ala-Ala-Pro-Met + 4-Nitroaniline; cofactor Ca2+
  Succinyl-Ala-Ala-Pro-Met-p-nitroanilide + H2O => 4-Nitroaniline + Succinyl-Ala-Ala-Pro-Met; cofactor Ca2+
Bacillus subtilis: subtilisin (EC 3.4.21.62), aprE (P04189). Source: Random mutagenesis into the conserved Gly154 of subtilisin E: isolation and characterization of the revertant enzymes (PMID 9930669).
  Succinyl-Ala-Ala-Pro-Met-p-nitroanilide + H2O => Succinyl-Ala-Ala-Pro-Met + 4-Nitroaniline; recombinant; pH 8.5, 37 °C; kcat 15 ± 3.1 s^-1, Km(Succinyl-Ala-Ala-Pro-Met-p-nitroanilide) 0.00097 ± 4.2e-05 M, kcat/Km(Succinyl-Ala-Ala-Pro-Met-p-nitroanilide) 1.6e+04 ± 660 M^-1 s^-1
  H2O + Succinyl-Ala-Ala-Pro-Met-p-nitroanilide => Succinyl-Ala-Ala-Pro-Met + 4-Nitroaniline
  Succinyl-Ala-Ala-Pro-Met-p-nitroanilide + H2O => Succinyl-Ala-Ala-Pro-Met + 4-Nitroaniline